Candidate Homo sapiens genes, from OCR of the figure and alias matching: RHOU, TRIO, PAK1, PTK7, RHOA, RAC1, RIC8A, CXCR4, PHACTR4, CDC42, EDNRB, RET, GDNF

Caption: Figure 4. Rho signaling in neural crest migration. (A) Rho signaling in migratory Xenopus cephalic neural crest cells. RhoA/ROCK signaling predominates at the rear of the cells. Wnt/PCP effectors (Wnt11/Fz7/PTK7/Dsh) activate RhoA whereas Par3 lowers Rac1 activity by inhibiting Trio. At the cell leading edge, Rac1 activity is triggered by Cadherin-11/Trio, RhoU via PAK1 and Sdf1/Cxcr4 via Ric-8A. The non-canonical Wnt pathway induces RhoU, which is required for cell adhesion, and Calponin-2, which antagonizes Rho-induced stress fibers. (B) In mouse enteric NC cells, integrin signaling activates Rho/ROCK pathways whereas GDNF and ET-3 activate Rac1/Cdc42 activities. Phactr4 controls lamellipodia formation at the leading edge cell through inhibition of integrin signaling toward RhoA/LIMK and cofilin dephosphorylation. Potential pathways are indicated by question marks.
Paper: PleiotRHOpic. Philippe Fort, et al. Small GTPases. 2014;5:e27975. PMC4114568, F4
Pathway figure: PleiotRHOpic
